coenzyme A biosynthesis II (eukaryotic)
Source: HumanCyc, through Pathway Commons. Organism: Homo sapiens.
The pairs below are inferred automatically from reactions and complexes. Any citations are for those, not for the pair itself.

Binary relations derived from the pathway's reactions:
PPCDC catalyses a step that precedes the step catalysed by COASY [PMID 11923312, 11994049, 14514684, 15581364].
PPCS catalyses a step that precedes the step catalysed by PPCDC [PMID 11923312, 12906824, 15581364].
Each of (R)-4'-phosphonatopantothenate(3-), L-cysteine zwitterion is consumed under control of PPCS [PMID 11923312, 12906824].
Each of 3'-dephospho-CoA(2-), D-pantetheine 4'-phosphate(2-) is consumed under control of COASY [PMID 11923312, 11994049, 14514684].
N-[(R)-4-phosphonatopantothenoyl]-L-cysteinate(3-) is consumed under control of PPCDC [PMID 11923312, 15581364].
(R)-4'-phosphonatopantothenate(3-) is used to produce adenosine 5'-monophosphate(2-) [PMID 11923312, 12906824]; N-[(R)-4-phosphonatopantothenoyl]-L-cysteinate(3-) [PMID 11923312, 12906824, 15893380].
L-cysteine zwitterion is used to produce adenosine 5'-monophosphate(2-) [PMID 11347887, 11923312, 12906824, 15779907]; N-[(R)-4-phosphonatopantothenoyl]-L-cysteinate(3-) [PMID 11923312, 12906824].
3'-dephospho-CoA(2-) is used to produce coenzyme A(4-) [PMID 11923312, 11994049, 13163064, 14514684, 15893380].
N-[(R)-4-phosphonatopantothenoyl]-L-cysteinate(3-) is used to produce D-pantetheine 4'-phosphate(2-) [PMID 11923312, 15581364].
D-pantetheine 4'-phosphate(2-) is used to produce 3'-dephospho-CoA(2-) [PMID 11994049, 14514684].
COASY controls production of 3'-dephospho-CoA(2-), coenzyme A(4-) [PMID 11923312, 11994049, 14514684].
PPCDC controls production of D-pantetheine 4'-phosphate(2-) [PMID 11923312, 15581364].
PPCS controls production of N-[(R)-4-phosphonatopantothenoyl]-L-cysteinate(3-), adenosine 5'-monophosphate(2-) [PMID 11923312, 12906824].
(R)-4'-phosphonatopantothenate(3-) reacts with L-cysteine zwitterion [PMID 11923312, 12906824].

Genes (3): COASY, PPCDC, PPCS
Small molecules (7): (R)-4'-phosphonatopantothenate(3-); 3'-dephospho-CoA(2-); D-pantetheine 4'-phosphate(2-); L-cysteine zwitterion; N-[(R)-4-phosphonatopantothenoyl]-L-cysteinate(3-); adenosine 5'-monophosphate(2-); coenzyme A(4-)